MNXR192912: reaction in the MetaNetX namespace

Reaction: 4-coumaroyl-diketide (MNXM12561) + (E)-4-coumaroyl-CoA (MNXM1363816) + H(+) (MNXM1) = (1E,4Z,6E)-5-hydroxy-1,7-bis(4-hydroxyphenyl)hepta-1,4,6-trien-3-one (MNXM1371964) + CO2 (MNXM13) + CoA (MNXM727276)
Mass and charge balanced.

The same reaction in each source database:
- MetaCyc RXN-21157: 4-coumaroyl-diketide + (E)-4-coumaroyl-CoA + H+ => bisdemethoxycurcumin + coenzyme A + CO2
